MNXR202848: reaction in the MetaNetX namespace

Reaction: S-adenosyl-L-homocysteine (MNXM1102167) + a 5'-end (N(7)-methyl 5'-triphosphoguanosine)-ribonucleoside in snRNA (MNXM1563438) = S-adenosyl-L-methionine (MNXM1363767) + a 5'-end (5'-triphosphoguanosine)-ribonucleoside in snRNA (MNXM1563444)
Not balanced or not checked.

The same reaction in each source database:
- Rhea 78511: a 5'-end (5'-triphosphoguanosine)-ribonucleoside in snRNA + S-adenosyl-L-methionine = a 5'-end (N(7)-methyl 5'-triphosphoguanosine)-ribonucleoside in snRNA + S-adenosyl-L-homocysteine
